Plant Extracts (part 3 of 4)
Mus musculus, Comparative Toxicogenomics Database, MeSH D010936

- Plant Extracts inhibits the reaction [Dexamethasone results in decreased expression of SPP1 protein] (PMID 24116280)
- Plant Extracts inhibits the reaction [Dietary Fats results in increased expression of SREBF1 mRNA] (PMID 30713255)
- Plant Extracts inhibits the reaction [quinalphos results in decreased expression of STAR mRNA] (PMID 24581381)
- Plant Extracts inhibits the reaction [quinalphos results in decreased expression of STAR protein] (PMID 24581381)
- fidarestat inhibits the reaction [Plant Extracts results in increased phosphorylation of STAT6 protein] (PMID 21203431)
- Plant Extracts inhibits the reaction [Paraquat results in decreased expression of TH protein] (PMID 27919828)
- [Plant Extracts results in increased abundance of Cannabidiol] which results in increased expression of TLR2 mRNA (PMID 32400224)
- Plant Extracts binds to and affects the activity of TLR4 protein (PMID 23108216)
- Plant Extracts binds to and results in increased activity of TLR4 protein (PMID 23246459)
- Plant Extracts inhibits the reaction [Malathion results in increased expression of TLR4 protein] (PMID 32120800)
- [Plant Extracts results in increased abundance of Cannabidiol] which results in increased expression of TLR4 mRNA (PMID 32400224)
- TLR4 protein affects the reaction [Plant Extracts results in increased chemical synthesis of Nitric Oxide] (PMID 23246459)
- Plant Extracts inhibits the reaction [Chlorpyrifos results in increased expression of TLR7 protein] (PMID 32120800)
- [Plant Extracts co-treated with Cholesterol, Dietary co-treated with Dietary Fats] affects the expression of TNF mRNA (PMID 32923658)
- [Plant Extracts co-treated with manganese chloride] affects the expression of TNF protein (PMID 26064043)
- Plant Extracts inhibits the reaction [Acetaminophen results in increased expression of TNF protein] (PMID 32677766)
- Plant Extracts inhibits the reaction [Acetylmuramyl-Alanyl-Isoglutamine results in increased expression of TNF protein] (PMID 17568627)
- Plant Extracts inhibits the reaction [Benzo(a)pyrene results in increased expression of TNF protein] (PMID 28032951)
- Plant Extracts inhibits the reaction [Carbon Tetrachloride results in increased expression of TNF mRNA] (PMID 20589743, 23279844, 23994094)
- Plant Extracts inhibits the reaction [Carbon Tetrachloride results in increased expression of TNF protein] (PMID 25871905)
- Plant Extracts inhibits the reaction [Dextran Sulfate results in increased expression of TNF mRNA] (PMID 26631293)
- Plant Extracts inhibits the reaction [Dietary Fats results in increased expression of TNF mRNA] (PMID 20132043, 30713255)
- Plant Extracts inhibits the reaction [Dietary Fats results in increased expression of TNF protein] (PMID 20132043)
- Plant Extracts inhibits the reaction [Dinitrochlorobenzene results in increased expression of TNF mRNA] (PMID 23454147)
- Plant Extracts inhibits the reaction [lipopolysaccharide, Escherichia coli O111 B4 results in increased expression of TNF mRNA] (PMID 21537903, 27546299, 31029725)
- Plant Extracts inhibits the reaction [lipopolysaccharide, Escherichia coli O111 B4 results in increased expression of TNF protein] (PMID 21537903)
- Plant Extracts inhibits the reaction [lipopolysaccharide, Escherichia coli O111 B4 results in increased secretion of TNF protein] (PMID 21600571, 27546299, 31029725)
- Plant Extracts inhibits the reaction [Lipopolysaccharides results in increased expression of and results in increased secretion of TNF protein] (PMID 28137607)
- Plant Extracts inhibits the reaction [Lipopolysaccharides results in increased expression of TNF mRNA] (PMID 19332304, 22082064, 23246826)
- Plant Extracts inhibits the reaction [Lipopolysaccharides results in increased expression of TNF protein] (PMID 17568627, 22224493, 23246826)
- Plant Extracts inhibits the reaction [[Lipopolysaccharides results in increased expression of TNF protein] which results in increased chemical synthesis of Nitric Oxide] (PMID 20708382)
- Plant Extracts inhibits the reaction [Lipopolysaccharides results in increased secretion of TNF protein] (PMID 21375325, 21465277, 21827494)
- Plant Extracts inhibits the reaction [[sodium arsenite results in increased abundance of Arsenic Trioxide] which results in increased expression of TNF protein] (PMID 32226249)
- Plant Extracts inhibits the reaction [sodium arsenite results in increased expression of TNF protein] (PMID 27723467)
- Plant Extracts inhibits the reaction [Sodium Glutamate results in increased expression of TNF mRNA] (PMID 27918843)
- Plant Extracts inhibits the reaction [TNF protein results in decreased uptake of Glucose] (PMID 28572933)
- [Plant Extracts results in increased abundance of Cannabidiol] which affects the expression of TNF mRNA (PMID 32400224)
- salvianolic acid A inhibits the reaction [Plant Extracts results in increased expression of TNF protein] (PMID 23993977)
- tin protoporphyrin IX inhibits the reaction [Plant Extracts inhibits the reaction [lipopolysaccharide, Escherichia coli O111 B4 results in increased secretion of TNF protein]] (PMID 31029725)
- Plant Extracts inhibits the reaction [Dexamethasone results in decreased expression of TNFRSF11B mRNA] (PMID 24116280)
- Plant Extracts inhibits the reaction [Sodium Glutamate results in increased secretion of TNFRSF1B protein] (PMID 27918843)
- Plant Extracts inhibits the reaction [Benzo(a)pyrene results in decreased expression of TRP53 mRNA] (PMID 20869020)
- Plant Extracts inhibits the reaction [Benzo(a)pyrene results in increased expression of TRP53 protein] (PMID 28032951)
- Plant Extracts inhibits the reaction [Chlorpyrifos results in increased expression of TRP53 protein] (PMID 32120800)
- Plant Extracts inhibits the reaction [Malathion results in increased expression of TRP53 protein] (PMID 32120800)
- Plant Extracts inhibits the reaction [sodium arsenite affects the localization of TRP53 protein] (PMID 27723467)
- Plant Extracts inhibits the reaction [sodium arsenite results in increased expression of TRP53 protein] (PMID 27723467)
- Plant Extracts inhibits the reaction [sodium arsenite results in increased expression of TRP53 protein modified form] (PMID 27723467)
- [Plant Extracts co-treated with manganese chloride] results in increased expression of VEGFA protein (PMID 26064043)
- Plant Extracts inhibits the reaction [Benzo(a)pyrene results in increased activity of XDH protein] (PMID 28032951)
- Plant Extracts inhibits the reaction [[Azoxymethane co-treated with Dextran Sulfate] results in increased expression of XIAP protein] (PMID 25449198)

Effects on cell and tissue processes:
- Plant Extracts inhibits the reaction [Excitatory Amino Acid Agonists results in decreased activation of protein kinase B activity], in Neocortex (PMID 31586550)
- Plant Extracts inhibits the reaction [Ethanol results in increased alkaline phosphatase activity], in Serum (PMID 28797650)
- Plant Extracts inhibits the reaction [Carbon Tetrachloride results in increased apoptotic DNA fragmentation], in Liver (PMID 23279844)
- Plant Extracts results in increased apoptotic DNA fragmentation, in T-Lymphocytes (PMID 1696946)
- Plant Extracts inhibits the reaction [sodium arsenite results in increased apoptotic nuclear changes], in Hepatocytes (PMID 27723467)
- [Plant Extracts co-treated with Phenytoin] results in decreased apoptotic process, in Palate, Mesenchymal Stem Cells, Cells, Cultured (PMID 21312240)
- [Plant Extracts co-treated with Zymosan] results in increased apoptotic process, in Bone Marrow, Neutrophils (PMID 30481570)
- Plant Extracts results in decreased apoptotic process, in Palate, Mesenchymal Stem Cells, Cells, Cultured (PMID 21312240)
- Plant Extracts results in increased apoptotic process, in Skin, Cell Line, Tumor (PMID 25882088)
- Plant Extracts results in increased apoptotic process, in Spleen, T-Lymphocytes, Cells, Cultured (PMID 28189478)
- Plant Extracts results in increased apoptotic process, in Bone Marrow, Neutrophils (PMID 30481570)
- Plant Extracts inhibits the reaction [Carbon Tetrachloride results in increased aspartate catabolic process], in Serum (PMID 23279844)
- Plant Extracts inhibits the reaction [lipopolysaccharide, Escherichia coli O111 B4 results in increased astrocyte development], in Hippocampus (PMID 28984087)
- Plant Extracts inhibits the reaction [lipopolysaccharide, Escherichia coli O111 B4 results in increased astrocyte development], in Substantia Nigra (PMID 28984087)
- Plant Extracts results in increased ATP biosynthetic process, in 3T3-L1 Cells, Adipocytes (PMID 31306686)
- Plant Extracts inhibits the reaction [Chlorpyrifos inhibits the reaction [Lipopolysaccharides results in increased B cell proliferation]], in Spleen, Cells, Cultured (PMID 32120800)
- Glyburide inhibits the reaction [Plant Extracts results in decreased behavioral response to acetic acid induced pain], in Abdomen (PMID 29555329)
- Naloxone inhibits the reaction [Plant Extracts results in decreased behavioral response to acetic acid induced pain], in Abdomen (PMID 29555329)
- [Plant Extracts co-treated with Methylene Blue] results in decreased behavioral response to acetic acid induced pain, in Abdomen (PMID 29555329)
- Plant Extracts results in decreased behavioral response to acetic acid induced pain, in Abdomen (PMID 29555329)
- Plant Extracts results in decreased behavioral response to chemical pain, in Foot (PMID 29555329)
- Naloxone inhibits the reaction [Plant Extracts results in decreased behavioral response to formalin induced pain], in Foot (PMID 29555329)
- Plant Extracts results in decreased behavioral response to formalin induced pain, in Foot (PMID 29555329)
- [Plant Extracts co-treated with Terpenes co-treated with ginsenoside Rg3] inhibits the reaction [Chlorodiphenyl (54% Chlorine) affects brain-derived neurotrophic factor receptor signaling pathway], in Prefrontal Cortex (PMID 24394491)
- Plant Extracts results in increased CD80 biosynthetic process, in Bone Marrow, Dendritic Cells (PMID 23108216)
- Plant Extracts results in increased CD86 biosynthetic process, in Leg Bones, Bone Marrow, Dendritic Cells (PMID 23246459)
- Plant Extracts results in increased CD86 biosynthetic process, in Bone Marrow, Dendritic Cells (PMID 23108216)
- NFE2L2 protein affects the reaction [Plant Extracts inhibits the reaction [Oxygen results in increased cell death]], in Lung (PMID 30529165)
- Plant Extracts inhibits the reaction [Oxygen results in increased cell death], in Lung (PMID 30529165)
- Plant Extracts results in decreased cell migration, in Lung, Cell Line, Tumor (PMID 22144737)
- NR1I3 gene mutant form inhibits the reaction [Plant Extracts results in increased cell population proliferation], in Hepatocytes (PMID 26115596)
- [NR1I3 gene mutant form results in decreased susceptibility to Plant Extracts] inhibits the reaction [Plant Extracts results in increased cell population proliferation], in Hepatocytes (PMID 26115596)
- [Plant Extracts co-treated with Phenytoin] results in increased cell population proliferation, in Palate, Mesenchymal Stem Cells, Cells, Cultured (PMID 21312240)
- Plant Extracts inhibits the reaction [Carbon Tetrachloride results in decreased cell population proliferation], in Liver (PMID 25871905)
- Plant Extracts inhibits the reaction [Zearalenone results in increased cell population proliferation], in Erythrocytes (PMID 17385802)
- Plant Extracts results in decreased cell population proliferation, in Macrophages, Cell Line (PMID 24213006)
- Plant Extracts results in decreased cell population proliferation, in Lung, Cell Line, Tumor (PMID 22144737)
- Plant Extracts results in decreased cell population proliferation, in Skin, Cell Line, Tumor (PMID 24677778, 25882088)
- Plant Extracts results in increased cell population proliferation, in Palate, Mesenchymal Stem Cells, Cells, Cultured (PMID 21312240)
- Plant Extracts results in increased cell population proliferation, in Hepatocytes (PMID 26115596)
- Plant Extracts inhibits the reaction [Chlorpyrifos results in decreased cellular metabolic process], in Spleen, Cells, Cultured (PMID 32120800)
- Plant Extracts inhibits the reaction [Malathion results in decreased cellular metabolic process], in Spleen, Cells, Cultured (PMID 32120800)
- Plant Extracts results in decreased cellular metabolic process, in Myoblasts, Cell Line (PMID 31706954)
- Plant Extracts results in decreased cellular response to blue light, in Photoreceptor Cells, Vertebrate, Cell Line (PMID 24690313)
- [Plant Extracts results in decreased cellular response to blue light] which results in decreased peptidase activator activity involved in apoptotic process, in Photoreceptor Cells, Vertebrate, Cell Line (PMID 24690313)
- [Plant Extracts results in decreased cellular response to blue light] which results in decreased positive regulation of autophagosome assembly, in Photoreceptor Cells, Vertebrate, Cell Line (PMID 24690313)
- [Plant Extracts results in decreased cellular response to blue light] which results in decreased positive regulation of I-kappaB kinase/NF-kappaB signaling, in Photoreceptor Cells, Vertebrate, Cell Line (PMID 24690313)
- [Plant Extracts results in decreased cellular response to blue light] which results in decreased positive regulation of p38MAPK cascade, in Photoreceptor Cells, Vertebrate, Cell Line (PMID 24690313)
- [Plant Extracts results in decreased cellular response to blue light] which results in decreased positive regulation of reactive oxygen species biosynthetic process, in Photoreceptor Cells, Vertebrate, Cell Line (PMID 24690313)
- [Plant Extracts results in decreased cellular response to blue light] which results in increased positive regulation of cell population proliferation, in Photoreceptor Cells, Vertebrate, Cell Line (PMID 24690313)
- [Plant Extracts results in increased activity of NFE2L2 protein] which results in decreased cellular response to insulin stimulus, in Liver (PMID 24036142)
- [Plant Extracts results in increased activity of NFE2L2 protein] which results in decreased cellular response to insulin stimulus, in Muscle, Skeletal (PMID 24036142)
- Plant Extracts results in decreased cellular response to lipopolysaccharide, in Microglia, Cell Line (PMID 28984087)
- Plant Extracts results in decreased cellular response to lipopolysaccharide, in Hippocampus (PMID 28984087)
- Plant Extracts results in decreased cellular response to lipopolysaccharide, in Substantia Nigra (PMID 28984087)
- Plant Extracts inhibits the reaction [Streptozocin results in increased cellular senescence], in Aorta, Thoracic, Endothelial Cells (PMID 23859249)
- Plant Extracts inhibits the reaction [Dinitrochlorobenzene results in increased chemokine (C-C motif) ligand 17 production], in Ear (PMID 23454147)
- Plant Extracts inhibits the reaction [Dietary Fats results in increased cholesterol biosynthetic process], in Liver (PMID 31472226)
- Plant Extracts inhibits the reaction [Dietary Fats results in increased cholesterol biosynthetic process], in Serum (PMID 31472226)
- Plant Extracts inhibits the reaction [quinalphos results in decreased cholesterol biosynthetic process], in Testis (PMID 24581381)
- Plant Extracts inhibits the reaction [quinalphos results in increased cholesterol biosynthetic process], in Serum (PMID 24581381)
- Plant Extracts inhibits the reaction [Dietary Fats results in decreased cholesterol homeostasis], in Plasma (PMID 30713255)
- Plant Extracts inhibits the reaction [[Dietary Fats results in decreased cholesterol homeostasis] which results in increased abundance of Cholesterol], in Plasma (PMID 30713255)
- Plant Extracts inhibits the reaction [Zearalenone results in decreased creatinine metabolic process], in Blood (PMID 17385802)
- bisphenol A diglycidyl ether inhibits the reaction [Plant Extracts inhibits the reaction [Aluminum Chloride results in increased detection of oxidative stress]], in Brain (PMID 25940660)
- Plant Extracts inhibits the reaction [Aluminum Chloride results in increased detection of oxidative stress], in Brain (PMID 25940660)
- Plant Extracts inhibits the reaction [Carbon Tetrachloride results in increased detection of oxidative stress], in Liver (PMID 27916511)
- Plant Extracts inhibits the reaction [Carbon Tetrachloride results in increased DNA catabolic process], in Liver (PMID 23994094)
- Plant Extracts results in increased DNA damage checkpoint signaling, in Cell Line, Tumor (PMID 24595819)
- Plant Extracts results in decreased endocytosis, in Bone Marrow, Dendritic Cells (PMID 23108216)
- [Plant Extracts binds to and results in increased activity of TLR4 protein] which affects ERK1 and ERK2 cascade, in Leg Bones, Bone Marrow, Dendritic Cells (PMID 23246459)
- Plant Extracts results in increased estrogen secretion, in Serum (PMID 29360751)
- Plant Extracts affects glucose homeostasis, in Blood (PMID 24036142)
- Plant Extracts affects glucose transmembrane transport, in 3T3-L1 Cells (PMID 24140466)
- Plant Extracts inhibits the reaction [Ethanol results in decreased glutathione biosynthetic process], in Liver (PMID 28797650)
- Plant Extracts inhibits the reaction [[Lipopolysaccharides co-treated with Galactosamine] results in decreased glutathione biosynthetic process], in Liver (PMID 30236599)
- Plant Extracts inhibits the reaction [Scopolamine results in increased glutathione biosynthetic process], in Cerebral Cortex (PMID 27717698)
- Plant Extracts inhibits the reaction [Scopolamine results in increased glutathione biosynthetic process], in Hippocampus (PMID 27717698)
- Plant Extracts inhibits the reaction [Zearalenone results in decreased glutathione biosynthetic process], in Liver (PMID 17385802)
- Plant Extracts inhibits the reaction [Zearalenone results in decreased glutathione biosynthetic process], in Kidney (PMID 17385802)
- Plant Extracts results in decreased glutathione biosynthetic process, in 3T3-L1 Cells (PMID 27163856)
- Plant Extracts inhibits the reaction [Benzo(a)pyrene results in decreased glutathione derivative biosynthetic process], in Lung (PMID 28032951)
- Plant Extracts inhibits the reaction [sodium arsenite results in decreased glutathione derivative biosynthetic process], in Liver (PMID 24478546)
- [Plant Extracts co-treated with sodium arsenite] affects glutathione metabolic process, in Liver (PMID 27723467)
- [[Plant Extracts co-treated with sodium arsenite] affects glutathione metabolic process] which results in increased abundance of Glutathione, in Liver (PMID 27723467)
- Plant Extracts inhibits the reaction [[Acetaminophen affects glutathione metabolic process] which results in decreased abundance of Glutathione], in Liver (PMID 32677766)
- Plant Extracts inhibits the reaction [[Acetaminophen affects glutathione metabolic process] which results in increased abundance of Glutathione Disulfide], in Liver (PMID 32677766)
- Plant Extracts inhibits the reaction [Aflatoxin B1 affects glutathione metabolic process], in Liver (PMID 20737424)
- Plant Extracts inhibits the reaction [[Aflatoxin B1 affects glutathione metabolic process] which results in decreased abundance of Glutathione], in Liver (PMID 20737424)
- Plant Extracts inhibits the reaction [Benzo(a)pyrene affects glutathione metabolic process], in Lung (PMID 28032951)
- Plant Extracts inhibits the reaction [[Benzo(a)pyrene affects glutathione metabolic process] which results in decreased abundance of Glutathione], in Lung (PMID 28032951)
- Plant Extracts inhibits the reaction [Carbon Tetrachloride affects glutathione metabolic process], in Liver (PMID 23279844)
- Plant Extracts inhibits the reaction [[Malathion affects glutathione metabolic process] which results in decreased abundance of Glutathione], in T-Lymphocytes (PMID 32120800)
- Plant Extracts inhibits the reaction [phenylhydrazine results in increased glutathione metabolic process], in Liver (PMID 30626086)
- Plant Extracts inhibits the reaction [[phenylhydrazine results in increased glutathione metabolic process] which results in decreased abundance of Glutathione], in Liver (PMID 30626086)
- Plant Extracts inhibits the reaction [sodium arsenite affects glutathione metabolic process], in Liver (PMID 24478546)
- Plant Extracts inhibits the reaction [[sodium arsenite affects glutathione metabolic process] which results in decreased abundance of Glutathione], in Liver (PMID 24478546)
- Plant Extracts inhibits the reaction [Acetaminophen results in decreased glutathione peroxidase activity], in Liver (PMID 32677766)
- Plant Extracts inhibits the reaction [Carbon Tetrachloride results in decreased glutathione peroxidase activity], in Liver (PMID 24973642)
- Plant Extracts inhibits the reaction [Chlorpyrifos results in decreased glutathione peroxidase activity], in B-Lymphocytes (PMID 32120800)
- Plant Extracts inhibits the reaction [Ethanol results in decreased glutathione peroxidase activity], in Liver (PMID 28797650)
- Plant Extracts inhibits the reaction [Malathion results in decreased glutathione peroxidase activity], in T-Lymphocytes (PMID 32120800)
- Plant Extracts inhibits the reaction [quinalphos results in decreased glutathione peroxidase activity], in Serum (PMID 24581381)
- [Plant Extracts co-treated with Sodium Glutamate] results in increased glutathione transferase activity, in Erythrocytes (PMID 26319613)
- Plant Extracts inhibits the reaction [Acetaminophen results in decreased glutathione transferase activity], in Liver (PMID 32677766)
- Plant Extracts inhibits the reaction [Ethanol results in decreased glutathione transferase activity], in Liver (PMID 28797650)
- Plant Extracts results in increased glutathione transferase activity, in Erythrocytes (PMID 26319613)
- Plant Extracts affects glycerol transmembrane transport, in 3T3-L1 Cells, Adipocytes (PMID 31306686)
- [Plant Extracts affects glycerol transmembrane transport] which results in increased export of Glycerol, in 3T3-L1 Cells, Adipocytes (PMID 31306686)
- Plant Extracts inhibits the reaction [Zearalenone results in increased hemoglobin biosynthetic process], in Blood (PMID 17385802)
- Plant Extracts inhibits the reaction [[Tetradecanoylphorbol Acetate co-treated with Calcimycin] results in increased histamine secretion by mast cell], in Mast Cells, Cell Line (PMID 24216625)
- Plant Extracts inhibits the reaction [Trinitrobenzenesulfonic Acid results in increased hydrogen peroxide biosynthetic process], in Colon (PMID 25079872)
- Plant Extracts inhibits the reaction [Dinitrochlorobenzene results in increased immunoglobulin production involved in immunoglobulin-mediated immune response], in Serum (PMID 23454147)
- Plant Extracts inhibits the reaction [Carbon Tetrachloride affects inflammatory response], in Liver (PMID 23279844)
- Plant Extracts inhibits the reaction [lipopolysaccharide, Escherichia coli O111 B4 results in increased inflammatory response], in Lung (PMID 31029725)
- Plant Extracts inhibits the reaction [lipopolysaccharide, Escherichia coli O111 B4 results in increased inflammatory response], in Liver (PMID 31029725)
- [Plant Extracts results in increased expression of [PPARG protein co-treated with PDX1 protein]] which affects insulin metabolic process, in Pancreas (PMID 24036142)
- [Plant Extracts binds to and results in increased activity of TLR4 protein] which affects JNK cascade, in Leg Bones, Bone Marrow, Dendritic Cells (PMID 23246459)
- Plant Extracts inhibits the reaction [quinalphos results in increased lactate dehydrogenase activity], in Serum (PMID 24581381)
- Plant Extracts inhibits the reaction [Carbon Tetrachloride results in increased L-alanine catabolic process, by transamination], in Serum (PMID 23279844)
- Plant Extracts affects the reaction [[Cholesterol, Dietary co-treated with Dietary Fats] results in increased L-aspartate:2-oxoglutarate aminotransferase activity], in Serum (PMID 32923658)
- Plant Extracts inhibits the reaction [Acetaminophen results in increased L-aspartate:2-oxoglutarate aminotransferase activity], in Serum (PMID 32677766)
- Plant Extracts inhibits the reaction [Ethanol results in increased L-aspartate:2-oxoglutarate aminotransferase activity], in Serum (PMID 28797650)
- Plant Extracts results in increased L-aspartate:2-oxoglutarate aminotransferase activity, in Serum (PMID 24647110)
- NFE2L2 protein affects the reaction [Plant Extracts inhibits the reaction [Oxygen results in increased leukocyte migration involved in inflammatory response]], in Lung, Neutrophils (PMID 30529165)
- Plant Extracts inhibits the reaction [Oxygen results in increased leukocyte migration involved in inflammatory response], in Lung, Neutrophils (PMID 30529165)
- Plant Extracts inhibits the reaction [Zearalenone results in increased leukocyte proliferation], in Blood (PMID 17385802)
- Plant Extracts results in increased lipase activity, in 3T3-L1 Cells, Adipocytes (PMID 31306686)
- Plant Extracts results in decreased lipid biosynthetic process, in 3T3-L1 Cells (PMID 26845612)
- Plant Extracts results in decreased lipid biosynthetic process, in 3T3-L1 Cells, Adipocytes (PMID 31306686)
- Plant Extracts inhibits the reaction [[Acetaminophen affects lipid catabolic process] which results in increased abundance of Malondialdehyde], in Liver (PMID 32677766)
- Plant Extracts inhibits the reaction [Carbon Tetrachloride results in increased lipid catabolic process], in Liver (PMID 25871905)
- Plant Extracts inhibits the reaction [[Chlorpyrifos affects lipid catabolic process] which results in increased abundance of Malondialdehyde], in B-Lymphocytes (PMID 32120800)
- Plant Extracts inhibits the reaction [Dextran Sulfate results in increased lipid catabolic process], in Plasma (PMID 26631293)
- Plant Extracts inhibits the reaction [[Dietary Fats results in increased lipid catabolic process] which results in increased abundance of Malondialdehyde], in Serum (PMID 31472226)
- Plant Extracts inhibits the reaction [[Dietary Fats results in increased lipid catabolic process] which results in increased abundance of Malondialdehyde], in Liver (PMID 31472226)
- Plant Extracts inhibits the reaction [Ethanol results in increased lipid catabolic process], in Liver (PMID 28797650)
- Plant Extracts inhibits the reaction [[Lipopolysaccharides co-treated with Galactosamine] results in increased lipid catabolic process], in Liver (PMID 30236599)
- Plant Extracts inhibits the reaction [[Malathion affects lipid catabolic process] which results in increased abundance of Malondialdehyde], in T-Lymphocytes (PMID 32120800)
- Plant Extracts inhibits the reaction [Paraquat results in increased lipid catabolic process], in Corpus Striatum (PMID 27919828)
- Plant Extracts inhibits the reaction [quinalphos results in increased lipid catabolic process], in Testis (PMID 24581381)
- Plant Extracts inhibits the reaction [Scopolamine results in increased lipid catabolic process], in Cerebral Cortex (PMID 27717698)
- Plant Extracts inhibits the reaction [Scopolamine results in increased lipid catabolic process], in Hippocampus (PMID 27717698)
- Plant Extracts inhibits the reaction [Zearalenone results in increased lipid catabolic process], in Liver (PMID 17385802)
- Plant Extracts inhibits the reaction [Zearalenone results in increased lipid catabolic process], in Kidney (PMID 17385802)
- Plant Extracts inhibits the reaction [Aflatoxin B1 results in increased lipid oxidation], in Liver (PMID 20737424)
- Plant Extracts inhibits the reaction [[Aflatoxin B1 results in increased lipid oxidation] which results in increased abundance of Malondialdehyde], in Liver (PMID 20737424)
- Plant Extracts inhibits the reaction [Benzo(a)pyrene results in increased lipid oxidation], in Lung (PMID 28032951)
- Plant Extracts inhibits the reaction [[Benzo(a)pyrene results in increased lipid oxidation] which results in increased abundance of Malondialdehyde], in Lung (PMID 28032951)
- Plant Extracts inhibits the reaction [Carbon Tetrachloride results in increased lipid oxidation], in Serum (PMID 20589743)
- Plant Extracts inhibits the reaction [[Carbon Tetrachloride results in increased lipid oxidation] which results in increased abundance of Thiobarbituric Acid Reactive Substances], in Serum (PMID 20589743)
- Plant Extracts inhibits the reaction [phenylhydrazine results in increased lipid oxidation], in Liver (PMID 30626086)
- Plant Extracts inhibits the reaction [[phenylhydrazine results in increased lipid oxidation] which results in increased abundance of 4-hydroxy-2-nonenal], in Liver (PMID 30626086)
- Plant Extracts inhibits the reaction [sodium arsenite results in increased lipid oxidation], in Liver (PMID 24478546, 27723467)
- Plant Extracts inhibits the reaction [[sodium arsenite results in increased lipid oxidation] which results in increased abundance of Malondialdehyde], in Liver (PMID 27723467)
- Plant Extracts inhibits the reaction [[sodium arsenite results in increased lipid oxidation] which results in increased abundance of Thiobarbituric Acid Reactive Substances], in Liver (PMID 24478546)
- Plant Extracts results in increased lipid oxidation, in Liver (PMID 25305479)
- Plant Extracts affects MAPK cascade, in Liver (PMID 23994094)
- Plant Extracts results in increased mature conventional dendritic cell differentiation, in Bone Marrow, Dendritic Cells (PMID 23108216)
- TLR4 protein affects the reaction [Plant Extracts results in increased mature conventional dendritic cell differentiation], in Bone Marrow, Dendritic Cells (PMID 23108216)
- [Plant Extracts co-treated with Cyclophosphamide] results in increased membrane lipid catabolic process, in Tumor Cells, Cultured (PMID 14641813)
- Plant Extracts inhibits the reaction [Cisplatin results in increased membrane lipid catabolic process], in Liver (PMID 17886225)
- Plant Extracts inhibits the reaction [Scopolamine results in increased membrane lipid catabolic process], in Brain (PMID 21572646)
- Plant Extracts results in decreased membrane lipid catabolic process, in Liver (PMID 19234957, 20355050)
